3-hydroxydecanoyl-acp (cpd16855) in ModelSEED biochemistry

Formed in:
- NADPH + H+ + 3-oxodecanoyl-acp <=> NADP + 3-hydroxydecanoyl-acp (rxn12941)
Consumed in:
- 3-hydroxydecanoyl-acp <=> H2O + (2E)-Decenoyl-[acp] (rxn12930)